Organism: Bacillales
Source: RegPrecise 3
Regulator type: Transcription factor
Genomes: Bacillus clausii KSM-K16 (3 genes); Oceanobacillus iheyensis HTE831 (3 genes); Bacillus subtilis subsp. subtilis str. 168 (3 genes); Bacillus cereus ATCC 14579 (3 genes); Geobacillus kaustophilus HTA426 (3 genes); Bacillus halodurans C-125 (3 genes); Bacillus licheniformis DSM 13 (3 genes); Bacillus pumilus SAFR-032 (3 genes); Bacillus amyloliquefaciens FZB42 (3 genes); Anoxybacillus flavithermus WK1 (3 genes)
Most common sites: TGAAAGATTT-(0)-TGATAGTTAT, TGATTGAATT-(0)-TGAATGTTTT, TGAATGTTTT-(0)-TGATTGTTTA, TGATTGTTTA-(0)-TGATTGTTTT, TGAATGAATT-(0)-TGAATGATTT, TGGATGTTTT-(0)-TGATTATTTT

Regulated gene orthologs, most conserved first:
- fruR (Transcriptional regulator of fructose utilization, DeoR family): 10 of 10 genomes (ABC1269, OB0840, BSU14380, BC3720, GK1840, BH0826, BLi01652, BPUM_1334, RBAM_014120, Aflv_1478)
- fruK (1-phosphofructokinase (EC 2.7.1.56)): 10 of 10 genomes (ABC1270, OB0839, BSU14390, BC3719, GK1839, BH0827, BLi01653, BPUM_1335, RBAM_014130, Aflv_1477)
- fruA (PTS system, fructose-specific IIA component (EC 2.7.1.69) / PTS system, fructose-specific IIB component (EC 2.7.1.69) / PTS system, fructose-specific IIC component (EC 2.7.1.69)): 10 of 10 genomes (ABC1271, OB0838, BSU14400, BC3718, GK1838, BH0828, BLi01654, BPUM_1336, RBAM_014140, Aflv_1476)

Regulog: FruR - Bacillales
Biological process: Fructose utilization
Effector: Fructose-6-phosphate
Regulator family: DeoR
